Relations between molecules in a Homo sapiens pathway from PathBank.
The pairs below are inferred automatically from reactions and complexes. Any citations are for those, not for the pair itself.

- ADCY2 changes the state of PRKAR1A, PRKAR1B, PRKAR2A, PRKAR2B [PMID 1677768, 2001286, 2114169, 3104109, 6328915, 7589461 and 23 more].
- GNAS changes the state of PRKAR1A, PRKAR1B [PMID 1677768, 2001286, 2114169, 3104109, 6328915, 7589461 and 26 more]; PRKAR2A, PRKAR2B [PMID 1677768, 2001286, 2114169, 3104109, 6328915, 7589461 and 23 more].
- ADA catalyses a step that precedes the step catalysed by AMPD1, GMPS, NT5C2; GMPR [PMID 6947796, 12381379]; PNP [PMID 114517, 1384322, 2104852, 3029074, 3182793, 6087295 and 7 more].
- Each of ADCY2, GNAS catalyses a step that precedes the step catalysed by PDE4D [PMID 1677768, 2001286, 2114169, 3104109, 6328915, 7589461 and 28 more].
- ADSL catalyses a step that precedes the step catalysed by ADSS1, ADSS2, APRT, PAICS, PRPS1L1; AK1 [PMID 1302001, 2004782, 16973378]; AMPD1 [PMID 1302001, 1400401, 1429593, 2004782, 2345176, 8366112 and 3 more]; ATIC [PMID 1302001, 2004782, 8366112, 8567683, 9378707, 10958654 and 5 more].
- ADSS1 catalyses a step that precedes the step catalysed by ADSL [PMID 1592113, 8366112, 10958654, 15786719, 16973378]; AMPD1, ATIC, GMPR, HPRT1, IMPDH1, NT5C2, PAICS.
- ADSS2 catalyses a step that precedes the step catalysed by ADSL [PMID 1302001, 1592113, 2004782, 2004783, 8366112, 10958654 and 2 more]; AMPD1, ATIC, GMPR, HPRT1, IMPDH1, NT5C2, PAICS.
- AK1 catalyses a step that precedes the step catalysed by GUK1, NME6; NT5C2 [PMID 11133996].
- AMPD1 catalyses a step that precedes the step catalysed by ADA, ADSL, AK1, APRT, GMPR, GMPS, HPRT1, PRPS1L1; ADSS1 [PMID 1429593, 1592113, 9857047, 15786719]; ADSS2 [PMID 1400401, 1429593, 1592113, 2004783, 2345176, 9857047 and 1 more]; ATIC [PMID 1400401, 2345176, 9378707, 11948179, 14966129]; IMPDH1 [PMID 1400401, 1429593, 2345176, 2902093, 7763314, 7903306 and 2 more]; NT5C2 [PMID 1383219, 1400401, 1429593, 2159925, 2345176, 2549385 and 7 more].
- APRT catalyses a step that precedes the step catalysed by ADSL, ATIC, GDA, GMPR, GUK1, HPRT1, PNP, PPAT, PRPS1L1; AK1 [PMID 7056730, 14674717, 15196008]; AMPD1 [PMID 457664, 1400401, 1429593, 2345176, 7056730, 9857047 and 3 more]; NT5C2 [PMID 7056730, 11133996, 14674717, 15196008].
- ATIC catalyses a step that precedes the step catalysed by ADSL, AMPD1, APRT, GART, HPRT1; ADSS1 [PMID 1592113, 8567683, 11096114, 11948179, 15786719, 18388293]; ADSS2 [PMID 1592113, 2004783, 8567683, 9378707, 11096114, 11948179 and 3 more]; GMPR [PMID 11948179]; IMPDH1 [PMID 2902093, 7763314, 7903306, 8567683, 9378707, 11096114 and 4 more]; NT5C2 [PMID 1383219, 2159925, 2549385, 2848805, 8567683, 9378707 and 9 more].
- ENTPD8 catalyses a step that precedes the step catalysed by ADSS1, ADSS2, AMPD1, ATIC, GMPR, HPRT1, IMPDH1, NT5C2.
- GART catalyses a step that precedes the step catalysed by ATIC; PFAS [PMID 2147474, 8110788, 11381136, 12450384, 18388293].
- GDA catalyses a step that precedes the step catalysed by ADA, AMPD1, GMPS, HPRT1; GMPR [PMID 2372926, 3966794, 10075721, 20023034]; PNP [PMID 6087295, 9305963, 10075721].
- GMPR catalyses a step that precedes the step catalysed by ADA, AMPD1, APRT, GMPS, HPRT1; ADSS1 [PMID 218932, 1592113, 12009299, 15786719, 16359702]; ADSS2 [PMID 218932, 1592113, 8188226, 12009299, 15786719, 16359702]; ATIC [PMID 8188226, 9378707, 11948179, 12009299, 14966129]; GUK1 [PMID 8663313]; IMPDH1 [PMID 218932, 7903306, 8188226, 12009299, 16359702, 16464785]; NT5C2 [PMID 218932, 1383219, 2159925, 2549385, 2848805, 8188226 and 7 more].
- GMPS catalyses a step that precedes the step catalysed by ADSL, APRT, HPRT1, PPAT, PRPS1L1; AK1 [PMID 8089153]; AMPD1 [PMID 1400401, 1429593, 2345176, 7706277, 8089153, 9857047 and 1 more]; GMPR [PMID 218932, 7706277, 8089153, 8188226, 12009299, 16359702]; GUK1 [PMID 197968, 211390, 8089153, 8663313, 17277075, 23816837]; NT5C2 [PMID 8089153, 8450671, 10766785, 11133996].
- Each of GUCY1A2, GUCY1B1 catalyses a step that precedes the step catalysed by PDE10A [PMID 1352257, 1356371, 7601467, 7761400, 7777544, 7954658 and 31 more].
- GUK1 catalyses a step that precedes the step catalysed by APRT, HPRT1; GMPR [PMID 8188226, 12009299]; NME6 [PMID 8663313]; NT5C2 [PMID 8450671, 10899995].
- HPRT1 catalyses a step that precedes the step catalysed by ADSS1 [PMID 6093778, 9132023, 15786719]; ADSS2 [PMID 1592113, 2004783, 3008106, 6093778, 6853490, 9132023]; AMPD1, APRT, GDA, GMPS, PNP, PPAT, PRPS1L1; ATIC [PMID 3008106, 6853490, 9378707, 11948179, 14966129]; GMPR [PMID 3008106, 6093778, 6853490, 8188226, 9132023, 12009299]; GUK1 [PMID 3008106, 6853490, 8663313, 9132023]; IMPDH1 [PMID 942489, 2902093, 3008106, 5767308, 6093778, 6853490 and 3 more]; NT5C2 [PMID 3008106, 6093778, 6853490, 8450671, 9132023, 10766785 and 1 more].
- IMPDH1 catalyses a step that precedes the step catalysed by GMPS [PMID 942489, 2902093, 7706277, 7763314, 7903306, 8089153 and 2 more]; HPRT1; NT5C2 [PMID 2848805, 2902093, 7763314, 15699053, 16464785].
- ITPA catalyses a step that precedes the step catalysed by ADSS1, ADSS2 [PMID 1592113, 11278832, 15786719, 20081199]; AMPD1, APRT, GMPR, GUK1, HPRT1; ATIC [PMID 9378707, 11278832, 11948179, 14966129]; IMPDH1 [PMID 7903306, 11278832, 16464785, 20081199]; NT5C2 [PMID 1383219, 2159925, 2549385, 2848805, 11133996, 11278832 and 8 more].
- NME6 catalyses a step that precedes the step catalysed by ADCY2, AK1, GNAS, GUK1, PRPS1L1; ENTPD8 [PMID 31912, 237878, 1968061, 3511062, 4380255, 8981046 and 3 more]; GUCY1A2, GUCY1B1 [PMID 1352257, 7601467, 7761400, 7777544, 7954658, 8838319 and 8 more]; ITPA [PMID 7050910, 10727395, 11278832].
- NT5C2 catalyses a step that precedes the step catalysed by ADA [PMID 280136, 2159925, 6947796, 8450671, 11133996, 12381379 and 2 more]; AK1, GUK1; PNP [PMID 114517, 2159925, 2737800, 2848805, 6087295, 8450671 and 8 more].
- NUDT2 catalyses a step that precedes the step catalysed by APRT, GMPR, HPRT1; GUK1 [PMID 8663313]; NT5C2 [PMID 7767787, 9479504, 10766785, 11133996].
- NUDT5 catalyses a step that precedes the step catalysed by ADSL, APRT; AK1 [PMID 10567213, 10722730, 12717453]; AMPD1 [PMID 1400401, 1429593, 2345176, 9857047, 10567213, 10722730 and 5 more]; PRPS1L1 [PMID 4328836, 17052728, 18462755, 21389046, 25692488, 27257257].
- PAICS catalyses a step that precedes the step catalysed by ADSL [PMID 1302001, 2004782, 2183217, 2253271, 8366112, 10958654 and 3 more]; ADSS1; ADSS2 [PMID 1592113].
- PDE10A catalyses a step that precedes the step catalysed by APRT, HPRT1; GMPR [PMID 218932, 8188226, 8557689, 8786098, 8884271, 9210593 and 16 more]; GUK1 [PMID 8663313, 8786098, 8884271, 9210593, 9419816, 9624146 and 11 more]; NT5C2 [PMID 8450671, 8786098, 8884271, 9210593, 9419816, 9624146 and 21 more].
- PDE4D catalyses a step that precedes the step catalysed by ADSL, APRT, PRPS1L1; AK1 [PMID 8884271, 9210593, 9419816, 10725373, 10872825, 10906126 and 13 more]; AMPD1 [PMID 1400401, 1429593, 2345176, 8562305, 8884271, 9102399 and 26 more].
- PFAS catalyses a step that precedes the step catalysed by PPAT.
- PNP catalyses a step that precedes the step catalysed by ADA [PMID 6087295, 9305963, 12381379, 15016824]; APRT [PMID 6087295, 9305963, 14674717, 15196008]; GDA [PMID 114517, 2104852, 2372926, 3029074, 3966794, 6087295 and 5 more]; HPRT1 [PMID 114517, 3008106, 6087295, 6093778, 6853490, 9132023 and 3 more]; NT5C2.
- PPAT catalyses a step that precedes the step catalysed by APRT, GMPS, HPRT1, PFAS, PRPS1L1; GART [PMID 762062, 2147474, 2183217, 4348202, 4726295, 8106516 and 3 more].
- PRPS1L1 catalyses a step that precedes the step catalysed by ADCY2, ADSL, AK1, GNAS; AMPD1 [PMID 1429593, 4328836, 9857047]; APRT [PMID 457664, 865583, 1746557, 3343350, 4328836, 7056730 and 3 more]; HPRT1 [PMID 1282899, 2738157, 4328836, 5767308, 6093778, 6300847 and 3 more]; PPAT [PMID 762062, 4328836, 4348202, 4726295, 8106516, 8380692 and 1 more].
- 5'-Phosphoribosyl-N-formylglycinamide is consumed under control of PFAS.
- water is consumed under control of ATAD1, ENTPD8; ENTPD5 [PMID 8955160, 9676430]; ITPA [PMID 10727395].
- ATP is consumed under control of ADCY2 [PMID 7814360, 12834807, 14734786]; ATAD1, GNAS, NME6, PRPS1L1.
- Each of glycine, N(1)-(5-phospho-D-ribosyl)glycinamide, 2-formamido-N(1)-(5-phospho-D-ribosyl)acetamidine is consumed under control of GART.
- 10-formyltetrahydrofolic acid is consumed under control of ATIC, GART.
- 5'-xanthylic acid is consumed under control of GMPS, HPRT1, NT5C2.
- P(1),P(4)-bis(5'-guanosyl) tetraphosphate is consumed under control of NUDT2 [PMID 7487923, 15596429].
- N(6)-(1,2-dicarboxyethyl)-AMP is consumed under control of ADSL, ADSS1, ADSS2.
- GTP is consumed under control of ENTPD8, GUCY1A2, ITPA, NME6; GUCY1B1 [PMID 22171090].
- L-glutamic acid is consumed under control of PPAT.
- adenosine 5'-monophosphate is consumed under control of ADSL, AK1, APRT, ENTPD5, PRPS1L1; AMPD1 [PMID 1400401, 2345176].
- ITP is consumed under control of ENTPD8, ITPA, NME6.
- ammonia is consumed under control of ADA, AMPD1, GMPR, GMPS.
- dADP is consumed under control of AK1, ENTPD5, NME6, RRM1, RRM2.
- 2'-deoxyguanosine 5'-monophosphate is consumed under control of DGUOK, GUK1, NT5C2.
- guanine is consumed under control of APRT; GDA [PMID 2372926, 3966794, 10075721, 19470646]; HPRT1 [PMID 1282899, 2738157, 3008106, 6300847, 6853490, 9132023 and 2 more]; PNP [PMID 6087295, 9305963].
- dATP is consumed under control of NME6.
- Each of alpha-D-ribose 1-phosphate, 2-deoxy-D-ribofuranose 1-phosphate is consumed under control of PNP.
- adenosine is consumed under control of ADA [PMID 2166947, 2783588, 3182793, 6947796, 12381379, 15016824 and 2 more]; PNP [PMID 6087295, 9305963].
- adenine is consumed under control of APRT [PMID 457664, 865583, 1746557, 3343350, 7056730, 7915931 and 4 more]; PNP [PMID 6087295, 9305963].
- guanosine is consumed under control of PNP [PMID 114517, 1384322, 2104852, 3029074, 6087295, 6771276 and 1 more].
- ADP is consumed under control of ENTPD5 [PMID 8955160, 9676430]; GUK1, NME6.
- ADP-D-ribose is consumed under control of NUDT5.
- L-aspartic acid is consumed under control of ADSS1, ADSS2, PAICS.
- 5-O-phosphono-alpha-D-ribofuranosyl diphosphate is consumed under control of APRT, HPRT1, PPAT, PRPS1L1.
- 2'-deoxyguanosine is consumed under control of DGUOK [PMID 2845866, 6295492, 8692979, 11427893]; NT5C2; PNP [PMID 1384322, 2104852, 3029074, 6087295, 6771276, 9305963 and 1 more].
- IMP is consumed under control of ADSS1, ADSS2, AMPD1, ATIC, GMPR, HPRT1, IMPDH1, NT5C2.
- 2'-deoxyadenosine is consumed under control of ADA [PMID 2166947, 2783588, 3182793, 6947796, 12381379, 15016824]; NT5C2; PNP [PMID 6087295, 9305963].
- guanosine 5'-monophosphate is consumed under control of APRT, GMPR, GUK1, HPRT1, NT5C2.
- hypoxanthine is consumed under control of HPRT1 [PMID 1282899, 2738157, 3008106, 6093778, 6300847, 6853490 and 3 more]; PNP [PMID 6087295, 9305963, 14706628]; XDH [PMID 2610112, 7929072, 8670112, 17301077, 18538891, 18538892 and 1 more].
- 3',5'-cyclic AMP is consumed under control of PDE4D.
- GDP is consumed under control of ENTPD5, GUK1, NME6.
- inosine is consumed under control of PNP [PMID 114517, 1384322, 2104852, 3029074, 6087295, 6771276 and 2 more].
- 9H-xanthine is consumed under control of HPRT1; PNP [PMID 6087295, 9305963]; XDH [PMID 6094556, 8670112, 12637268, 17301077, 23203137].
- 2'-deoxyadenosine 5'-monophosphate is consumed under control of AK1, NT5C2.
- IDP is consumed under control of ENTPD8, NME6.
- fumaric acid is consumed under control of ADSL.
- L-glutamine is consumed under control of PFAS; PPAT [PMID 8106516, 8380692, 9108165].
- xanthosine is consumed under control of PNP [PMID 6087295, 9305963, 12180982].
- SAICAR is consumed under control of ADSL, PAICS.
- phosphate(3-) is consumed under control of ENTPD5.
- Each of 5-formamido-1-(5-phospho-D-ribosyl)imidazole-4-carboxamide, 5,6,7,8-tetrahydrofolic acid is consumed under control of ATIC.
- AICA ribonucleotide is consumed under control of ADSL, APRT, ATIC.
- 5-aminoimidazole-4-carboxamide is consumed under control of APRT.
- 2',3'-cyclic GMP is consumed under control of PDE10A.
- Each of 5-amino-1-(5-phospho-D-ribosyl)imidazole-4-carboxylic acid, 5-amino-1-(5-phospho-D-ribosyl)imidazole is consumed under control of PAICS.
- dGDP is consumed under control of GUK1, NME6, RRM1, RRM2.
- 2'-deoxyinosine is consumed under control of ADA; PNP [PMID 1384322, 2104852, 3029074, 6087295, 6771276, 9305963 and 2 more].
- 5-phospho-beta-D-ribosylamine is consumed under control of GART, PPAT.
- D-ribofuranose 5-phosphate is consumed under control of PRPS1L1.
- 5'-Phosphoribosyl-N-formylglycinamide is used to produce 2-formamido-N(1)-(5-phospho-D-ribosyl)acetamidine, L-glutamic acid.
- water is used to produce adenosine 5'-monophosphate [PMID 8955160, 9676430]; ADP, GDP, guanosine 5'-monophosphate, phosphate(3-), phosphoric acid.
- ATP is used to produce 5-O-phosphono-alpha-D-ribofuranosyl diphosphate, ADP, GTP, adenosine 5'-monophosphate, diphosphate(4-), phosphoric acid; 3',5'-cyclic AMP [PMID 6285339, 7814360, 12724328, 12834807, 14734786, 15521361].
- glycine is used to produce N(1)-(5-phospho-D-ribosyl)glycinamide.
- 10-formyltetrahydrofolic acid is used to produce 5'-Phosphoribosyl-N-formylglycinamide, 5,6,7,8-tetrahydrofolic acid, 5-formamido-1-(5-phospho-D-ribosyl)imidazole-4-carboxamide.
- 5'-xanthylic acid is used to produce 5-O-phosphono-alpha-D-ribofuranosyl diphosphate, 9H-xanthine, adenosine 5'-monophosphate, guanosine 5'-monophosphate, xanthosine.
- Each of P(1),P(4)-bis(5'-guanosyl) tetraphosphate, 2',3'-cyclic GMP is used to produce guanosine 5'-monophosphate.
- N(6)-(1,2-dicarboxyethyl)-AMP is used to produce IMP, L-aspartic acid, adenosine 5'-monophosphate, fumaric acid.
- GTP is used to produce 2',3'-cyclic GMP, ATP, guanosine 5'-monophosphate, phosphate(3-); GDP [PMID 8774883, 11604548, 15780592, 17097148, 17604717, 18466115 and 2 more].
- L-glutamic acid is used to produce 5-O-phosphono-alpha-D-ribofuranosyl diphosphate, L-glutamine.
- adenosine 5'-monophosphate is used to produce 5-O-phosphono-alpha-D-ribofuranosyl diphosphate, ATP, D-ribofuranose 5-phosphate, IMP, N(6)-(1,2-dicarboxyethyl)-AMP, ammonia, water; adenine [PMID 692402, 6778226]; ADP [PMID 195572, 8843353, 9434148, 11485571].
- ITP is used to produce ATP, IDP, IMP.
- ammonia is used to produce 2'-deoxyadenosine, adenosine 5'-monophosphate, guanosine 5'-monophosphate.
- dADP is used to produce 2'-deoxyadenosine 5'-monophosphate, ATP, dATP.
- 2'-deoxyguanosine 5'-monophosphate is used to produce 2'-deoxyguanosine, ATP, dGDP.
- guanine is used to produce ammonia, guanosine 5'-monophosphate; 2'-deoxyguanosine, guanosine [PMID 2104852, 3029074, 6087295, 6771276, 9305963]; 9H-xanthine [PMID 10075721, 19470646].
- dATP is used to produce ATP, dADP.
- alpha-D-ribose 1-phosphate is used to produce adenosine, guanosine, inosine, xanthosine.
- adenosine is used to produce ammonia [PMID 15926889, 20147294]; alpha-D-ribose 1-phosphate; adenine [PMID 6087295, 9305963]; inosine [PMID 3182793, 12381379, 15016824, 15926889, 20147294].
- adenine is used to produce adenosine 5'-monophosphate [PMID 692402, 6778226, 14674717, 15196008]; 2'-deoxyadenosine, adenosine [PMID 6087295, 9305963].
- guanosine is used to produce guanine [PMID 2104852, 3029074, 6087295, 6771276, 9305963]; alpha-D-ribose 1-phosphate.
- ADP is used to produce ATP, guanosine 5'-monophosphate; adenosine 5'-monophosphate [PMID 195572, 8843353, 8955160, 9434148, 9676430, 11278936 and 1 more].
- ADP-D-ribose is used to produce D-ribofuranose 5-phosphate, adenosine 5'-monophosphate.
- Each of L-aspartic acid, fumaric acid is used to produce N(6)-(1,2-dicarboxyethyl)-AMP, SAICAR.
- 5-O-phosphono-alpha-D-ribofuranosyl diphosphate is used to produce 5'-xanthylic acid, 5-phospho-beta-D-ribosylamine, AICA ribonucleotide, ATP, D-ribofuranose 5-phosphate, IMP, L-glutamic acid, adenosine 5'-monophosphate, guanosine 5'-monophosphate.
- 2'-deoxyguanosine is used to produce 2'-deoxyguanosine 5'-monophosphate, 2-deoxy-D-ribofuranose 1-phosphate; guanine [PMID 2104852, 3029074, 6087295, 6771276, 9305963].
- IMP is used to produce 5'-xanthylic acid, 5-O-phosphono-alpha-D-ribofuranosyl diphosphate, 5-formamido-1-(5-phospho-D-ribosyl)imidazole-4-carboxamide, N(6)-(1,2-dicarboxyethyl)-AMP, adenosine 5'-monophosphate, guanosine 5'-monophosphate, hypoxanthine, inosine.
- 2'-deoxyadenosine is used to produce 2'-deoxyadenosine 5'-monophosphate, 2-deoxy-D-ribofuranose 1-phosphate, ammonia; adenine [PMID 6087295, 9305963]; 2'-deoxyinosine [PMID 3182793, 12381379, 15016824].
- guanosine 5'-monophosphate is used to produce 5-O-phosphono-alpha-D-ribofuranosyl diphosphate, ADP, GDP, IMP, ammonia, guanine, guanosine.
- hypoxanthine is used to produce hydrogen peroxide [PMID 1643670, 3010873, 8343533, 8670112, 11993848, 17301077 and 3 more]; IMP; 2'-deoxyinosine, inosine [PMID 2104852, 3029074, 6087295, 6771276, 9305963, 14706628]; 9H-xanthine [PMID 1643670, 2713424, 3010873, 8248161, 8343533, 8670112 and 5 more].
- 3',5'-cyclic AMP is used to produce adenosine 5'-monophosphate.
- GDP is used to produce ADP, ATP, guanosine 5'-monophosphate; GTP [PMID 9853756, 11752597, 17084085].
- inosine is used to produce alpha-D-ribose 1-phosphate; hypoxanthine [PMID 2104852, 3029074, 6087295, 6771276, 9305963, 14706628].
- 9H-xanthine is used to produce 5'-xanthylic acid; 7,9-dihydro-1H-purine-2,6,8(3H)-trione [PMID 1643670, 8343533, 8670112, 11246119, 12632927, 12637268 and 5 more]; xanthosine [PMID 6087295, 9305963].
- 2'-deoxyadenosine 5'-monophosphate is used to produce 2'-deoxyadenosine, dADP.
- IDP is used to produce IMP, ITP.
- L-glutamine is used to produce 2-formamido-N(1)-(5-phospho-D-ribosyl)acetamidine, 5-phospho-beta-D-ribosylamine, L-glutamic acid.
- xanthosine is used to produce alpha-D-ribose 1-phosphate; 9H-xanthine [PMID 6087295, 9305963].
- SAICAR is used to produce 5-amino-1-(5-phospho-D-ribosyl)imidazole-4-carboxylic acid, AICA ribonucleotide, ATP, L-aspartic acid, fumaric acid.
- N(1)-(5-phospho-D-ribosyl)glycinamide is used to produce 5'-Phosphoribosyl-N-formylglycinamide, 5,6,7,8-tetrahydrofolic acid.
- phosphate(3-) is used to produce dATP.
- 5-formamido-1-(5-phospho-D-ribosyl)imidazole-4-carboxamide is used to produce 10-formyltetrahydrofolic acid, AICA ribonucleotide, IMP.
- AICA ribonucleotide is used to produce 5,6,7,8-tetrahydrofolic acid, 5-O-phosphono-alpha-D-ribofuranosyl diphosphate, 5-aminoimidazole-4-carboxamide, 5-formamido-1-(5-phospho-D-ribosyl)imidazole-4-carboxamide, SAICAR.
- 2-formamido-N(1)-(5-phospho-D-ribosyl)acetamidine is used to produce 5-amino-1-(5-phospho-D-ribosyl)imidazole.
- 5-aminoimidazole-4-carboxamide is used to produce AICA ribonucleotide.
- 5,6,7,8-tetrahydrofolic acid is used to produce 10-formyltetrahydrofolic acid, AICA ribonucleotide.
- 5-amino-1-(5-phospho-D-ribosyl)imidazole-4-carboxylic acid is used to produce 5-amino-1-(5-phospho-D-ribosyl)imidazole, SAICAR.
- 2-deoxy-D-ribofuranose 1-phosphate is used to produce 2'-deoxyadenosine, 2'-deoxyguanosine, 2'-deoxyinosine.
- 5-amino-1-(5-phospho-D-ribosyl)imidazole is used to produce 5-amino-1-(5-phospho-D-ribosyl)imidazole-4-carboxylic acid.
- dGDP is used to produce 2'-deoxyguanosine 5'-monophosphate, ATP, dGTP.
- 2'-deoxyinosine is used to produce 2'-deoxyadenosine, 2-deoxy-D-ribofuranose 1-phosphate; hypoxanthine [PMID 2104852, 3029074, 6087295, 6771276, 9305963, 14706628].
- 5-phospho-beta-D-ribosylamine is used to produce 5-O-phosphono-alpha-D-ribofuranosyl diphosphate, L-glutamine, N(1)-(5-phospho-D-ribosyl)glycinamide.
- D-ribofuranose 5-phosphate is used to produce 5-O-phosphono-alpha-D-ribofuranosyl diphosphate, adenosine 5'-monophosphate.
- ADA controls production of 2'-deoxyadenosine, ammonia; inosine [PMID 3182793, 6947796, 12381379, 15016824, 16221767]; 2'-deoxyinosine [PMID 3182793, 6947796, 12381379, 15016824].
- ADCY2 controls production of 3',5'-cyclic AMP [PMID 7814360, 12834807, 14734786]; diphosphate(4-).
- ADSL controls production of AICA ribonucleotide, N(6)-(1,2-dicarboxyethyl)-AMP, SAICAR, fumaric acid; adenosine 5'-monophosphate [PMID 1302001, 2004782].
- Each of ADSS1, ADSS2 controls production of IMP, L-aspartic acid, N(6)-(1,2-dicarboxyethyl)-AMP.
- AK1 controls production of 2'-deoxyadenosine 5'-monophosphate, ADP, dADP.
- AMPD1 controls production of IMP, adenosine 5'-monophosphate, ammonia.
- APRT controls production of adenosine 5'-monophosphate [PMID 14674717, 15196008]; 5-O-phosphono-alpha-D-ribofuranosyl diphosphate, 5-aminoimidazole-4-carboxamide, AICA ribonucleotide, adenine, guanine, guanosine 5'-monophosphate.
- ATAD1 controls production of ADP, phosphoric acid.
- ATIC controls production of 10-formyltetrahydrofolic acid, 5,6,7,8-tetrahydrofolic acid, 5-formamido-1-(5-phospho-D-ribosyl)imidazole-4-carboxamide, AICA ribonucleotide, IMP.
- DGUOK controls production of 2'-deoxyguanosine, 2'-deoxyguanosine 5'-monophosphate.
- ENTPD5 controls production of ADP, dATP, guanosine 5'-monophosphate, water; adenosine 5'-monophosphate [PMID 8955160, 9676430].
- ENTPD8 controls production of GDP, IDP, IMP, phosphate(3-).
- GART controls production of 5'-Phosphoribosyl-N-formylglycinamide, 5,6,7,8-tetrahydrofolic acid, 5-amino-1-(5-phospho-D-ribosyl)imidazole, N(1)-(5-phospho-D-ribosyl)glycinamide.
- GDA controls production of ammonia; 9H-xanthine [PMID 2372926, 3966794, 10075721, 19470646].
- GMPR controls production of IMP, ammonia, guanosine 5'-monophosphate.
- GMPS controls production of adenosine 5'-monophosphate [PMID 4073493]; guanosine 5'-monophosphate.
- GNAS controls production of 3',5'-cyclic AMP [PMID 11895442, 12724320, 15598656]; diphosphate(4-).
- Each of GUCY1A2, GUCY1B1 controls production of 2',3'-cyclic GMP.
- GUK1 controls production of 2'-deoxyguanosine 5'-monophosphate, ADP, GDP, dGDP, guanosine 5'-monophosphate.
- HPRT1 controls production of 5'-xanthylic acid, 5-O-phosphono-alpha-D-ribofuranosyl diphosphate, 9H-xanthine, IMP, guanine, guanosine 5'-monophosphate, hypoxanthine.
- IMPDH1 controls production of 5'-xanthylic acid.
- ITPA controls production of IMP, guanosine 5'-monophosphate.
- NME6 controls production of ADP, ATP, GDP, GTP, IDP, ITP, dADP, dATP, dGTP.
- NT5C2 controls production of 2'-deoxyadenosine 5'-monophosphate, 2'-deoxyguanosine 5'-monophosphate; guanosine [PMID 2157703, 2848805, 8450671, 10681516, 10766785, 11083867 and 2 more]; 2'-deoxyguanosine [PMID 2157703, 2848805, 10681516, 10766785, 10899995, 11083867 and 2 more]; 2'-deoxyadenosine [PMID 8450671]; inosine [PMID 1383219, 2157703, 2159925, 2549385, 2848805, 10681516 and 7 more]; xanthosine [PMID 2848805, 15699053].
- Each of NUDT2, PDE10A controls production of guanosine 5'-monophosphate.
- NUDT5 controls production of adenosine 5'-monophosphate [PMID 10567213, 10722730, 12717453]; D-ribofuranose 5-phosphate.
- PAICS controls production of 5-amino-1-(5-phospho-D-ribosyl)imidazole, 5-amino-1-(5-phospho-D-ribosyl)imidazole-4-carboxylic acid, L-aspartic acid, SAICAR.
- PDE4D controls production of adenosine 5'-monophosphate [PMID 8884271, 9210593, 9419816, 10725373, 10872825, 10906126 and 13 more].
- PFAS controls production of 2-formamido-N(1)-(5-phospho-D-ribosyl)acetamidine, L-glutamic acid.
- PNP controls production of guanine [PMID 114517, 2104852, 3029074, 6087295, 6771276, 9305963 and 1 more]; 2-deoxy-D-ribofuranose 1-phosphate, alpha-D-ribose 1-phosphate; 2'-deoxyadenosine, 2'-deoxyguanosine, adenine, adenosine, guanosine, xanthosine [PMID 6087295, 9305963]; hypoxanthine [PMID 114517, 2104852, 3029074, 6087295, 6771276, 9305963 and 2 more]; 2'-deoxyinosine, inosine [PMID 6087295, 9305963, 14706628]; 9H-xanthine [PMID 6087295, 9305963, 12180982].
- PPAT controls production of 5-O-phosphono-alpha-D-ribofuranosyl diphosphate, 5-phospho-beta-D-ribosylamine, L-glutamic acid, L-glutamine.
- PRPS1L1 controls production of 5-O-phosphono-alpha-D-ribofuranosyl diphosphate, ATP, D-ribofuranose 5-phosphate, adenosine 5'-monophosphate.
- Each of RRM1, RRM2 controls production of dADP, dGDP.
- XDH controls production of hydrogen peroxide [PMID 6094556, 8670112, 12637268, 17301077, 18538891, 18538892 and 1 more]; 9H-xanthine [PMID 2610112, 8670112, 17301077, 18538891, 18538892, 23203137]; 7,9-dihydro-1H-purine-2,6,8(3H)-trione [PMID 6094556, 8670112, 9091892, 12637268, 17301077, 19158351 and 2 more].
- 5'-Phosphoribosyl-N-formylglycinamide reacts with L-glutamine.
- water reacts with ADP, ATP, GDP, GTP.
- ATP reacts with D-ribofuranose 5-phosphate, GDP.
- glycine reacts with 5-phospho-beta-D-ribosylamine.
- 10-formyltetrahydrofolic acid reacts with AICA ribonucleotide, N(1)-(5-phospho-D-ribosyl)glycinamide.
- 5'-xanthylic acid reacts with ammonia, diphosphate(4-).
- Each of N(6)-(1,2-dicarboxyethyl)-AMP, adenosine, guanosine, 2'-deoxyguanosine, inosine, xanthosine reacts with phosphate(3-).
- Each of GTP, ITP, 2'-deoxyguanosine 5'-monophosphate, dATP reacts with ADP.
- L-glutamic acid reacts with 5-phospho-beta-D-ribosylamine, diphosphate(4-).
- adenosine 5'-monophosphate reacts with 5-O-phosphono-alpha-D-ribofuranosyl diphosphate, diphosphate(4-), fumaric acid, phosphoric acid.
- ammonia reacts with 2'-deoxyinosine, IMP.
- dADP reacts with ADP, phosphate(3-).
- guanine reacts with 2-deoxy-D-ribofuranose 1-phosphate, 5-O-phosphono-alpha-D-ribofuranosyl diphosphate, alpha-D-ribose 1-phosphate.
- alpha-D-ribose 1-phosphate reacts with 9H-xanthine, adenine, hypoxanthine.
- carbon dioxide reacts with 5-amino-1-(5-phospho-D-ribosyl)imidazole.
- adenine reacts with 2-deoxy-D-ribofuranose 1-phosphate, 5-O-phosphono-alpha-D-ribofuranosyl diphosphate.
- ADP reacts with GDP, SAICAR, dGDP.
- L-aspartic acid reacts with 5-amino-1-(5-phospho-D-ribosyl)imidazole-4-carboxylic acid, IMP.
- 5-O-phosphono-alpha-D-ribofuranosyl diphosphate reacts with 5-aminoimidazole-4-carboxamide, 9H-xanthine, L-glutamine, hypoxanthine.
- Each of IMP, guanosine 5'-monophosphate reacts with diphosphate(4-).
- 2'-deoxyadenosine reacts with phosphate(3-), phosphoric acid.
- hypoxanthine reacts with 2-deoxy-D-ribofuranose 1-phosphate.
- fumaric acid reacts with AICA ribonucleotide.
- SAICAR reacts with phosphoric acid.
- diphosphate(4-) reacts with 5-phospho-beta-D-ribosylamine, AICA ribonucleotide.
- phosphate(3-) reacts with 2'-deoxyinosine.
- 5-formamido-1-(5-phospho-D-ribosyl)imidazole-4-carboxamide reacts with 5,6,7,8-tetrahydrofolic acid.
- Found in complexes with one another: GUCY1A2, GUCY1B1 [PMID 1683630, 2466984, 14681455, 23505436].
- Found in complexes with one another: RRM1, RRM2 [PMID 14681455, 18997010, 24600515].

Genes (42): ADA, ADCY2, ADSL, ADSS1, ADSS2, AK1, AMPD1, APRT, ATAD1, ATIC, DGUOK, ENTPD5, ENTPD8, GART, GDA, GMPR, GMPS, GNAS, GUCY1A2, GUCY1B1, GUK1, HPRT1, IMPDH1, ITPA, NME6, NT5C2, NUDT2, NUDT5, PAICS, PDE10A, PDE4D, PFAS, PNP, PPAT, PRKAR1A, PRKAR1B, PRKAR2A, PRKAR2B, PRPS1L1, RRM1, RRM2, XDH
Small molecules (61): 10-formyltetrahydrofolic acid; 2',3'-cyclic GMP; 2'-deoxyadenosine; 2'-deoxyadenosine 5'-monophosphate; 2'-deoxyguanosine; 2'-deoxyguanosine 5'-monophosphate; 2'-deoxyinosine; 2-deoxy-D-ribofuranose 1-phosphate; 2-formamido-N(1)-(5-phospho-D-ribosyl)acetamidine; 3',5'-cyclic AMP; 5'-Phosphoribosyl-N-formylglycinamide; 5'-xanthylic acid; 5,6,7,8-tetrahydrofolic acid; 5-O-phosphono-alpha-D-ribofuranosyl diphosphate; 5-amino-1-(5-phospho-D-ribosyl)imidazole; 5-amino-1-(5-phospho-D-ribosyl)imidazole-4-carboxylic acid; 5-aminoimidazole-4-carboxamide; 5-formamido-1-(5-phospho-D-ribosyl)imidazole-4-carboxamide; 5-phospho-beta-D-ribosylamine; 7,9-dihydro-1H-purine-2,6,8(3H)-trione; 9H-xanthine; ADP; ADP-D-ribose; AICA ribonucleotide; ATP; D-ribofuranose 5-phosphate; GDP; GTP; IDP; IMP; ITP; L-aspartic acid; L-glutamic acid; L-glutamine; N(1)-(5-phospho-D-ribosyl)glycinamide; N(6)-(1,2-dicarboxyethyl)-AMP; P(1),P(4)-bis(5'-guanosyl) tetraphosphate; SAICAR; adenine; adenosine; adenosine 5'-monophosphate; alpha-D-ribose 1-phosphate; ammonia; carbon dioxide; dADP; dATP; dGDP; dGTP; diphosphate(4-); fumaric acid; glycine; guanine; guanosine; guanosine 5'-monophosphate; hydrogen peroxide; hypoxanthine; inosine; phosphate(3-); phosphoric acid; water; xanthosine

Pathway: Xanthine Dehydrogenase Deficiency (Xanthinuria)